# ABCF2
Organism: Homo sapiens

Complexes listed under this subunit:
ATP-binding cassette (ABC) transporter complex: ABCA7, ABCA2, ABCB6, ABCB8, ABCF2 [Compleat; PMID 9878413, 11955620, 10873640, 11178988]